Tricarboxylic acid cycle in Drosophila melanogaster (Fruit fly)

Class: Carbohydrate metabolism

Member: Succinate dehydrogenase [ubiquinone] cytochrome b small subunit, mitochondrial, gene SdhD, UniProt Q9VCI5
  Location: Mitochondrion inner membrane; Multi-pass membrane protein
  Function: Membrane-anchoring subunit of succinate dehydrogenase (SDH) that is involved in complex II of the mitochondrial electron transport chain and is responsible for transferring electrons from succinate to ubiquinone (coenzyme Q).

Sub-pathway: isocitrate from oxaloacetate
Step 1 of 2: Probable citrate synthase, mitochondrial, gene Cs1, UniProt Q9W401, EC 2.3.3.16
  oxaloacetate + acetyl-CoA + H2O = citrate + CoA + H(+) [RHEA:16845]
  Location: Mitochondrion matrix

Sub-pathway: succinate from succinyl-CoA (ligase route)
Step 1 of 1: Succinate--CoA ligase [ADP/GDP-forming] subunit alpha, mitochondrial, gene Scsalpha1, UniProt Q94522, EC 6.2.1.4, 6.2.1.5
  succinate + ATP + CoA = succinyl-CoA + ADP + phosphate [RHEA:17661]
  GTP + succinate + CoA = succinyl-CoA + GDP + phosphate [RHEA:22120]
  Location: Mitochondrion
  Evidence for the pathway: by sequence model

Sub-pathway: fumarate from succinate (eukaryal route)
Step 1 of 1: Succinate dehydrogenase [ubiquinone] flavoprotein subunit, mitochondrial, gene SdhA, UniProt Q94523, EC 1.3.5.1
  a quinone + succinate = fumarate + a quinol [RHEA:40523]
  Cofactors: FAD
  Location: Mitochondrion inner membrane; Peripheral membrane protein; Matrix side
  Evidence for the pathway: by similarity
Step 1 of 1: Succinate dehydrogenase [ubiquinone] iron-sulfur subunit, mitochondrial, gene SdhB, UniProt P21914, EC 1.3.5.1
  a quinone + succinate = fumarate + a quinol [RHEA:40523]
  Cofactors: [2Fe-2S] cluster, [3Fe-4S] cluster, [4Fe-4S] cluster
  Location: Mitochondrion inner membrane; Peripheral membrane protein; Matrix side
